Complex: bZIP transcription factor complex, ATF3-CEBPG
Organism: Homo sapiens
Complex Portal accession: CPX-6471
Assembly: Heterodimer

Transcription factor complex which binds to a specific DNA consensus sequence to regulate transcription. The DNA recognition sequence depends on the composition of the bZIP dimer with the complex either binding to the preferred region of one of the partners or to a novel bZIP cognate site.

Properties: Dimerization is mediated by the basic leucine-zipper (bZIP) 60-80 amino acid domain, consisting of a highly conserved DNA binding basic region and a more diversified leucine zipper dimerization region. The latter domain adopts an alpha helical structure where leucine, or leucine-like, side chains line up on the same side of the helix and interact with the alpha helix of the leucine zipper of the other family member to enable dimer formation. DNA binding specificity appears to be linked to low-affinity binding sites which guide transcription factors to their cognate target sites.

Gene Ontology: RNA polymerase II transcription regulatory region sequence-specific DNA binding (GO:0000977); RNA polymerase II transcription regulator complex (GO:0090575); nucleus (GO:0005634); DNA-binding transcription factor activity, RNA polymerase II-specific (GO:0000981); regulation of transcription by RNA polymerase II (GO:0006357)

Components:
1. CEBPB (CCAAT/enhancer-binding protein beta, UniProt P17676), 1 copy
2. ATF3 (Cyclic AMP-dependent transcription factor ATF-3, UniProt P18847), 1 copy

Evidence: physical interaction evidence used in manual assertion (ECO:0000353); intact:EBI-10890758
References: PMID 32922364, PMID 28186491, PMID 23661758